Caption: Pathway of energy metabolism and ginsenoside synthesis. Selected correlation matrix plots of primary metabolites with r > 0.4 are shown for each ginsenoside.
Paper: Comparative Analysis of Panax ginseng Berries from Seven Cultivars Using UPLC-QTOF/MS and NMR-Based Metabolic Profiling. Dahye Yoon, et al. Biomolecules. 2019 Sep;9(9):424. PMC6770912, F7
Pathway figure: Pathway of energy metabolism and ginsenoside synthesis
